three linked disacharide pentapeptide murein units (uncrosslinked, middle of chain) (cpd15512) in ModelSEED biochemistry

formula C120H186N24O63, charge -6, mass 2970.0; SMILES CC(=O)N[C@H]1[C@H](O[C@@H]2C3COC(O3)[C@H](NC(C)=O)[C@H]2O[C@H](C)C(=O)N[C@@H](C)C(=O)N[C@H](CCC(=O)N[C@@H](CCC[C@@H]([NH3+])C(=O)[O-])C(=O)N[C@H](C)C(=O)N[C@H](C)C(=O)[O-])C(=O)[O-])O[C@H](CO)[C@@H](O[C@@H]2O[C@H](CO)[C@@H](O[C@@H]3O[C@H](CO)[C@@H](O[C@@H]4O[C@H](CO)[C@@H](O[C@@H]5O[C@H](CO)[C@@H](O)[C@H](O)[C@H]5NC(C)=O)[C@H](O[C@H](C)C(=O)N[C@@H](C)C(=O)N[C@H](CCC(=O)N[C@@H](CCC[C@@H]([NH3+])C(=O)[O-])C(=O)N[C@H](C)C(=O)N[C@H](C)C(=O)[O-])C(=O)[O-])[C@H]4NC(C)=O)[C@H](O)[C@H]3NC(C)=O)[C@H](O[C@H](C)C(=O)N[C@@H](C)C(=O)N[C@H](CCC(=O)N[C@@H](CCC[C@@H]([NH3+])C(=O)[O-])C(=O)N[C@H](C)C(=O)N[C@H](C)C(=O)[O-])C(=O)[O-])[C@H]2NC(C)=O)[C@@H]1O; InChIKey AHLCCNPHADCHCC-QNKXSTNOSA-H

Synonyms: [N-acetylglucosamine-N-acetylmuramoyl-L-alanyl-gamma-D-glutamyl-meso-2,6-diaminopimeloyl-D-alanyl-D-alanine]3; a peptidoglycan trimer with pentapeptide stems (meso-diaminopimelate containing); three linked disaccharide pentapeptide murein units (uncrosslinked, middle of chain)

MetaCyc CPD0-2213; BiGG murein5p5p5p

Formed in:
- Undecaprenyl-diphospho-N-acetylmuramoyl--N-acetylglucosamine-L-ala-D-glu-meso-2-6-diaminopimeloyl-D-ala-D-ala [inside] + two linked disacharide pentapeptide murein units (uncrosslinked, middle of chain) [outside] => H2O [inside] + H+ [inside] + Bactoprenyl diphosphate [inside] + three linked disacharide pentapeptide murein units (uncrosslinked, middle of chain) [outside] (rxn08958)
Consumed in:
- three linked disacharide pentapeptide murein units (uncrosslinked, middle of chain) <=> 2 D-Alanine + three disacharide linked murein units (pentapeptide crosslinked tetrapeptide (A2pm->D-ala) tetrapeptide corsslinked tetrapeptide (A2pm->D-ala)) (middle of chain) (rxn08889)